MYL12A (myosin light chain 12A)
Homo sapiens, PhosphoSitePlus regulatory sites

Protein type: Contractile
UniProt: P19105

Modified sites with a known effect (4):
- T18 phosphorylation: KKRPQRAtSNVFAMF | function: protein conformation; enzymatic activity, induced | process: cell cycle regulation; exocytosis, induced; cytoskeletal reorganization | PMID 10944522; 15069078; 15753305; 8530442
- S19 phosphorylation: KRPQRATsNVFAMFD | function: molecular association, regulation; protein conformation; enzymatic activity, induced | process: cell cycle regulation; exocytosis, induced; cytoskeletal reorganization | protein binding: MRLC3 (disrupted) | PMID 10944522; 12446732; 15069078; 15753305; 8530442; 9651368; 9786863
- Y142 phosphorylation: DEEVDELyREAPIDK | domain EF-hand_11 | function: intracellular localization | PMID 32502416
- Y155 phosphorylation: DKKGNFNyIEFTRIL | domain EF-hand_11 | function: molecular association, regulation; intracellular localization; protein conformation; phosphorylation | process: cytoskeletal reorganization; cell motility, inhibited; cell adhesion, inhibited | protein binding: MYH2 (disrupted) | note: induces phosphorylation at the other sites | PMID 32502416
